GDP-L-fucose:1,4-beta-D-galactosyl-N-acetyl-D-glucosaminyl-R 3-L-fucosyltransferase
KEGG reaction R03519

[Equation]
GDP-L-fucose + beta-D-Galactosyl-(1->4)-N-acetyl-beta-D-glucosaminyl-R <=> GDP + beta-D-Galactosyl-(1->4)-[alpha-L-fucosyl-(1->3)]-N-acetyl-D-glucosaminyl-R

[Compounds]
  GDP (C00035, C10H15N5O11P2)
  GDP-L-fucose (C00325, C16H25N5O15P2)
  beta-D-Galactosyl-(1->4)-N-acetyl-beta-D-glucosaminyl-R (C00694, C14H24NO11R)
  beta-D-Galactosyl-(1->4)-[alpha-L-fucosyl-(1->3)]-N-acetyl-D-glucosaminyl-R (C01311, C20H34NO15R)

[Substrate-product pairs]
  GDP / GDP-L-fucose (RC00005)
  beta-D-Galactosyl-(1->4)-N-acetyl-beta-D-glucosaminyl-R / beta-D-Galactosyl-(1->4)-[alpha-L-fucosyl-(1->3)]-N-acetyl-D-glucosaminyl-R (RC00049)

[Enzymes]
  4-galactosyl-N-acetylglucosaminide 3-alpha-L-fucosyltransferase (EC 2.4.1.152)

[Cross-references]
  RHEA: 14260
